# Guanadrel sulfate (USAN)
KEGG drug D00607
Also called: Hylorel (TN)

## Properties
* Formula: (C10H19N3O2)2. H2SO4
* Exact mass: 524.2628
* Mol weight: 524.63

## Efficacy
* Antihypertensive, alpha-Adrenergic receptor agonist

## Targets
* ADRA1
* ADRA2

## Pathways of the targets
* Calcium signaling pathway (hsa04020)
* Neuroactive ligand-receptor interaction (hsa04080)
* Vascular smooth muscle contraction (hsa04270)
* Salivary secretion (hsa04970)

## Class
* Cardiovascular agent
* DG01456  Adrenergic receptor agonist
* DG01450  alpha-Adrenergic receptor agonist

## Classification
* Drug groups > Cardiovascular agent > DG01456  Adrenergic receptor agonist > DG01450  alpha-Adrenergic receptor agonist
* Target-based classification of drugs > G Protein-coupled receptors > Rhodopsin family > Adrenaline > ADRA1
* Target-based classification of drugs > G Protein-coupled receptors > Rhodopsin family > Adrenaline > ADRA2

## Comment
* Guanidine derivative

## Cross-references
* CAS: 22195-34-2
* PubChem: 7847673
* ChEBI: 5556
* LigandBox: D00607
* J-GLOBAL: J252.776F
